MNXR204946: reaction in the MetaNetX namespace

Reaction: D-glucarate + H(+) = compound 0286062 + H2O
Mass and charge balanced.
Compounds:
- D-glucarate (MNXM1107695; chebi:30612), C6H8O8, charge -2, SMILES O=C([O-])[C@@H](O)[C@@H](O)[C@H](O)[C@@H](O)C(=O)[O-]
- H(+) (MNXM1; mnx:PROTON), H, charge 1, SMILES [H+]
- compound 0286062 (MNXM1362767; envipathM:650babc9-9d68-4b73-9332-11972ca26f7b/compound/ff91786c-13ce-4cf3-83d2-5444f07b4de2), C6H7O7, charge -1, SMILES O=C([O-])C(=O)CC(O)C(O)C(=O)O
- H2O (WATER; mnx:WATER), H2O, charge 0, SMILES [H]O[H]

The same reaction in each source database:
- VMH GLCRD: D-glucarate(2-) => Water + 5-Dehydro-4-deoxy-D-glucarate
